Ortholog: bacterioferritin B
KEGG ortholog K22336
Symbol: bfrB
EC: 1.16.3.1

## Reactions catalysed
- Oxygen + 4 Fe2+ + 4 H+ <=> 4 Fe3+ + 2 H2O (R00078)

## Pathways
- Porphyrin metabolism (map00860)

## Functional classification
- Enzymes > 1. Oxidoreductases > 1.16  Oxidizing metal ions > 1.16.3  With oxygen as acceptor > 1.16.3.1  ferroxidase

## Genes in model organisms
- Mycobacterium tuberculosis H37Rv: bfrB

## Cross-references
- COG: COG1528
- GO: 0004322

## References
- Khare G et al. Ferritin structure from Mycobacterium tuberculosis: comparative study with homologues identifies extended C-terminus involved in ferroxidase activity. PLoS One 6:e18570 (2011) PMID:21494619
